4-methylcatechol
Mus musculus, Comparative Toxicogenomics Database, MeSH C018599

Interactions in context:
- 4-methylcatechol inhibits the reaction [resiniferatoxin results in decreased expression of CALCA protein] (PMID 18219259)
- 4-methylcatechol inhibits the reaction [Lipopolysaccharides results in increased expression of NOS2 mRNA] (PMID 18499097)
- 4-methylcatechol inhibits the reaction [Lipopolysaccharides results in increased expression of NOS2 protein] (PMID 18499097)
- 4-methylcatechol inhibits the reaction [Lipopolysaccharides affects the localization of RELA protein] (PMID 18499097)
- 4-methylcatechol inhibits the reaction [Lipopolysaccharides results in increased expression of TNF mRNA] (PMID 18499097)
- 4-methylcatechol inhibits the reaction [Lipopolysaccharides results in increased expression of TNF protein] (PMID 18499097)
- 4-methylcatechol inhibits the reaction [resiniferatoxin results in decreased expression of UCHL1 protein] (PMID 18219259)
